EC 1.14.99.2: kynurenine 7,8-hydroxylase

Reaction catalysed:
- kynurenate + AH2 + O2 = 7,8-dihydro-7,8-dihydroxykynurenate + A
Comments:
- Formerly EC 1.14.1.4.
Class: Oxidoreductases (EC 1.-.-.-) > Acting on paired donors, with incorporation or reduction of molecular oxygen. The oxygen incorporated need not be derived from O2 (EC 1.14.-.-) > Miscellaneous (EC 1.14.99.-)
Rhea reactions: kynurenate + AH2 + O2 = 7,8-dihydro-7,8-dihydroxykynurenate + A (RHEA:11968)
